Acads (MGI:MGI:87868)
GO-CAM causal activity model. Organism: Mus musculus.

Other statements:
- Acads (located in mitochondrion (part of brain)) [high throughput direct assay: PMID 14651853]
- Acads (located in mitochondrion (part of heart)) [high throughput direct assay: PMID 14651853]
- Acads (located in mitochondrion (part of liver)) [high throughput direct assay: PMID 14651853]
- Acads (located in mitochondrion (part of metanephros)) [high throughput direct assay: PMID 14651853]
- Acads (located in mitochondrion) [high throughput direct assay: PMID 18614015]